(+)-trans-alpha-Irone
KEGG compound C11350

[Properties]
Formula: C14H22O
Exact mass: 206.1671
Mol weight: 206.32

[Classification]
Phytochemical compounds > Terpenoids > Sesquiterpenoids (C15) > Others

[Comment]
(+)-cis-alpha-Irone

[Cross-references]
CAS: 35124-14-2
PubChem: 13525
KNApSAcK: C00003154
NIKKAJI: J65.766B
